3-((4-chlorobenzyl)oxy)-N-((1S)-1-phenylethyl)-2-thiophenecarboxamide
Rattus norvegicus, Comparative Toxicogenomics Database, MeSH C546412

Interactions in context:
- 3-((4-chlorobenzyl)oxy)-N-((1S)-1-phenylethyl)-2-thiophenecarboxamide promotes the reaction [INS1 protein results in increased phosphorylation of AKT2 protein] (PMID 19694723)
- 3-((4-chlorobenzyl)oxy)-N-((1S)-1-phenylethyl)-2-thiophenecarboxamide promotes the reaction [INS1 protein results in increased uptake of Blood Glucose] (PMID 19694723)

Effects on cell and tissue processes:
- 3-((4-chlorobenzyl)oxy)-N-((1S)-1-phenylethyl)-2-thiophenecarboxamide inhibits the reaction [INS1 protein affects gluconeogenesis], in Hepatocytes, Cells, Cultured (PMID 19694723)
- 3-((4-chlorobenzyl)oxy)-N-((1S)-1-phenylethyl)-2-thiophenecarboxamide promotes the reaction [INS1 protein results in increased positive regulation of glucose import], in Muscle Fibers, Skeletal, Cells, Cultured (PMID 19694723)
- 3-((4-chlorobenzyl)oxy)-N-((1S)-1-phenylethyl)-2-thiophenecarboxamide promotes the reaction [INS1 protein results in increased positive regulation of glucose metabolic process], in Muscle Fibers, Skeletal, Cells, Cultured (PMID 19694723)
